Text mining of the figure suggests these Homo sapiens genes: EGF, EGFR, TAM, SRC, GRB2, JUND, SRF
Text mining of the figure suggests these Mus musculus genes: hb, Egf, Egfr, Fasl, Fas, Src, Grb2, ras, Jund, Srf

Caption: Schematic representation of GnRH-I receptor signaling in ovarian cancer cells. Binding of GnRH-I and GnRH-I analogs causes G-protein αi-mediated activation of a PTP, resulting in dephosphorylated EGF-R and inhibition of EGF-R signaling through ERK1/2 or PI3K/AKT pathway leading to reduction of proliferation. GnRH-I-induced activation of PTP also inhibits the signal transduction of GPER and membrane-associated ERα through transactivation of EGF-R. In addition, GnRH induces activation of NFκB to reduce and FAS-ligand to increase apoptosis. Finally, GnRH agonists activate the JNK/AP-1 pathway resulting in increased G0/1 phase of the cell cycle and decreased synthesis of DNA. Further details are described in the text. Abbreviations: Akt, protein kinase B (PKB); AP-1, activator protein-1; E2, estradiol; EGF, epidermal growth factor; EGF-R, EGF receptor; ERα, estrogen receptor α; ERK1/2, p44/42 mitogen-activated protein (MAP) kinase; FAS, Fas receptor; FasL, Fas ligand; GDP, guanosine diphosphate; GnRH, gonadotropin-releasing hormone; GPER, G-protein coupled estrogen receptor; GRB2, growth factor receptor-bound protein 2; GTP, guanosine triphosphate; HB-EGF, heparin-binding EGF-like growth factor; JNK, c-Jun N-terminal kinase; JunD, transcription factor JunD; MEK, mitogen-activated protein kinase kinase (MAP2K); MMP, matrix metalloproteinase; NFkB, nucleus factor kB; PI3K, phosphoinositide 3-kinase; PTP, protein tyrosine phosphatase; RAS, G-protein rat sarcoma; SOS, guanine nucleotide exchange factor “son of sevenless”; SRE, serum response element; Src, tyrosine kinase cellular sarcoma; SRF, serum response factor; TAM, tamoxifen.
Paper: Role of Gonadotropin-Releasing Hormone (GnRH) in Ovarian Cancer. Carsten Gründker, et al. Cells. 2021 Feb;10(2):437. PMC7922220, F1
Pathway figure: GnRH-I receptor signaling in ovarian cancer cells
